Possible Homo sapiens genes, matched automatically to the figure's text: SRC, CD44, SRSF1, BCL2L1, MTOR

Caption: Model of SAM68 interaction with pre-mRNAs and splicing regulation. (a) SAM68 recognition of A/U-rich bipartite sequence in the pre-mRNA homodimerization allows simultaneous binding to the pre-mRNA and to U2AF65 [–]. Tyrosine phosphorylation of SAM68 reduces the RNA binding affinity and thus releases SAM68 from the pre-mRNA. (b) Model of alternative splicing events regulated by SAM68 in cancer cells. (A) SAM68 promotes inclusion of CD44 variable exon v5. Inclusion of variable exons in the CD44 pre-mRNA is specific to cancer cells and correlates with cancer progression and invasiveness []. (B) SAM68 promotes splicing events that regulate cell proliferation. Binding of SAM68 to CCND1 intron 4 interferes with the correct recruitment of U1 snRNP at the exon 4 5′ splice sites, thus enhancing retention of intron 4 and generating the Cyclin D1b isoform. In prostate cancer, the expression of Cyclin D1b interrupts a negative feedback in the regulation of androgen receptor (AR) transcriptional activity, thereby promoting cell proliferation []. (C) As for CCND1, SAM68 promotes retention of SRSF1 intron 4, thus stabilizing SRSF1 pre-mRNA and inhibiting its degradation by nonsense-mediated decay (NMD) []. Accumulation of SRSF1 in turn favors the splicing of ΔRON, an oncogenic variant of RON that triggers epithelial-mesenchymal transition (EMT). (D) SAM68 regulates the alternative splicing of BCL2L1 leading to the short (BCL-X(s)) proapoptotic isoform []. This activity can be reverted by tyrosine phosphorylation of SAM68 from SRC family kinases, thereby switching the role of SAM68 from being proapoptotic to being antiapoptotic and allowing cells to differentially react to external cues. (E) SAM68 regulates mTOR alternative splicing thus leading to the correct mRNA isoform and avoiding retention of intron 5 that generates a premature termination codon and the consequent reduction of mTOR protein levels []. Notably, mTOR is a critical effector in cell-signalling pathways commonly deregulated in human cancers and overexpression of the components involved in the PI3K/AKT/mTOR pathway has been shown to induce malignant transformation.
Paper: SAM68: Signal Transduction and RNA Metabolism in Human Cancer. Paola Frisone, et al. Biomed Res Int. 2015;2015:528954. PMC4529925, F3
Pathway figure: Model of SAM68 interaction with pre-mRNAs and splicing regulation
